# L1CAM interactions
KEGG network element N01934, Homo sapiens
Type: Reference

## Definition
(L1CAM,CNTN1/2) == L1CAM -> (ANK2/3+SPTAN1+SPTBN),(EZR+ACTB,ACTG1),(FGFR2,KDR),(MAP2+(TUBA+TUBB))

## Steps
Step 1: (L1CAM,CNTN1/2) (L1CAM, CNTN1, CNTN2) forms a complex with L1CAM.
Step 2: L1CAM activates (ANK2/3+SPTAN1+SPTBN),(EZR+ACTB,ACTG1),(FGFR2,KDR),(MAP2+(TUBA+TUBB)) ((ANK2, ANK3+SPTAN1+SPTBN1, SPTBN2, SPTBN4, SPTBN5), (EZR+ACTB, ACTG1), (FGFR2, KDR), (MAP2+(TUBA1A, TUBA1B, TUBA1C, TUBA3C, TUBA3D, TUBA3E, TUBA4A, TUBA8)+(TUBB, TUBB1, TUBB2A, TUBB2B, TUBB3, TUBB4A, TUBB4B, TUBB6, TUBB8))).

## Genes
L1CAM; L1 cell adhesion molecule (GeneID 3897)
CNTN1; contactin 1 (GeneID 1272)
CNTN2; contactin 2 (GeneID 6900)
ANK2; ankyrin 2 (GeneID 287)
ANK3; ankyrin 3 (GeneID 288)
SPTAN1; spectrin alpha, non-erythrocytic 1 (GeneID 6709)
SPTBN1; spectrin beta, non-erythrocytic 1 (GeneID 6711)
SPTBN2; spectrin beta, non-erythrocytic 2 (GeneID 6712)
SPTBN4; spectrin beta, non-erythrocytic 4 (GeneID 57731)
SPTBN5; spectrin beta, non-erythrocytic 5 (GeneID 51332)
EZR; ezrin (GeneID 7430)
ACTB; actin beta (GeneID 60)
ACTG1; actin gamma 1 (GeneID 71)
FGFR2; fibroblast growth factor receptor 2 (GeneID 2263)
KDR; kinase insert domain receptor (GeneID 3791)
MAP2; microtubule associated protein 2 (GeneID 4133)
TUBA1A; tubulin alpha 1a (GeneID 7846)
TUBA1B; tubulin alpha 1b (GeneID 10376)
TUBA1C; tubulin alpha 1c (GeneID 84790)
TUBA3C; tubulin alpha 3c (GeneID 7278)
TUBA3D; tubulin alpha 3d (GeneID 113457)
TUBA3E; tubulin alpha 3e (GeneID 112714)
TUBA4A; tubulin alpha 4a (GeneID 7277)
TUBA8; tubulin alpha 8 (GeneID 51807)
TUBB; tubulin beta class I (GeneID 203068)
TUBB1; tubulin beta 1 class VI (GeneID 81027)
TUBB2A; tubulin beta 2A class IIa (GeneID 7280)
TUBB2B; tubulin beta 2B class IIb (GeneID 347733)
TUBB3; tubulin beta 3 class III (GeneID 10381)
TUBB4A; tubulin beta 4A class IVa (GeneID 10382)
TUBB4B; tubulin beta 4B class IVb (GeneID 10383)
TUBB6; tubulin beta 6 class V (GeneID 84617)
TUBB8; tubulin beta 8 class VIII (GeneID 347688)

## Network maps
IgSF CAM signaling (nt06546)

## Pathways
IGSF CAM signaling (hsa04517)

## References
Hillen AEJ et al. Cell adhesion and matricellular support by astrocytes of the tripartite synapse. Prog Neurobiol 165-167:66-86 (2018) doi:10.1016/j.pneurobio.2018.02.002
Maten MV et al. L1 Cell Adhesion Molecule in Cancer, a Systematic Review on Domain-Specific Functions. Int J Mol Sci 20:ijms20174180 (2019) doi:10.3390/ijms20174180
Kalafatakis I et al. Implication of Contactins in Demyelinating Pathologies. Life (Basel) 11:life11010051 (2021) doi:10.3390/life11010051
Duncan BW et al. Molecular Mechanisms of L1 and NCAM Adhesion Molecules in Synaptic Pruning, Plasticity, and Stabilization. Front Cell Dev Biol 9:625340 (2021) doi:10.3389/fcell.2021.625340
Leshchyns'ka I and Sytnyk V. Reciprocal Interactions between Cell Adhesion Molecules of the Immunoglobulin Superfamily and the Cytoskeleton in Neurons. Front Cell Dev Biol 4:9 (2016) doi:10.3389/fcell.2016.00009
